Transport of nucleosides and free purine and pyrimidine bases across the plasma membrane
Signed pathway graph from Reactome. Organism: Homo sapiens.

- SLC28A3 activates or gives rise to (+) uridine
- SLC29A1 activates or gives rise to (+) uridine
- SLC29A2 activates or gives rise to (+) Uracil
- UniProt:O00337 SLC28A1 activates or gives rise to (+) Na+
- UniProt:O43868 SLC28A2 activates or gives rise to (+) Na+
- Na+ activates or gives rise to (+) Na+; uridine
- uridine activates or gives rise to (+) uridine; Na+

Genes (5): SLC28A1, SLC28A2, SLC28A3, SLC29A1, SLC29A2